Energy metabolism in cells and metabolic inhibitors in use
Understanding and Targeting Metabolic Vulnerabilities in Acute Myeloid Leukemia: An Updated Comprehensive Review. Sridevi Addanki, et al. Cancers (Basel). 2025 Apr;17(8). PMC12025543, F3

Energy metabolism in cells and metabolic inhibitors in use. During normal physiologic conditions, cells undergo glycolysis and produce pyruvate that is converted to acetyl-coA and enters the TCA cycle in the mitochondria. The TCA cycle produces substrates NADH AND FADH2 to the ETC. NADH supplies electrons to complex I while FADH2 to complex II. Transfer of electrons occurs from complex I through IV which allows the transfer of hydrogen protons into the inter mitochondrial membrane space. This process creates mitochondrial membrane potential allowing protons to enter mitochondria via complex V and generating ATP. Fatty acid β-oxidation also supplies acetyl-CoA to the TCA cycle. This figure illustrates the cellular energy metabolic pathway and the emerging treatments targeting metabolism in AML. (Shown inside the red boxes). Figure created with BioRender.com

Text mining of the figure suggests these Homo sapiens genes: SLC27A1, SLC2A1, KLK15, IDH1, IDH2, SLC1A5, WDTC1, TWIST1, ATP8A2, SARDH, SDHB, SORD, SDS, BRCA2, FANCD2, PSEN1, MDH2, FH
